Integrated metabolic networks of significantly altered metabolic pathways of OB+C
Comparative analysis of bile metabolic profile in patients with biliary obstruction complicated by Clonorchis sinensis infection. Xueli Zhang, et al. Front Cell Infect Microbiol. 2023;13(NA):1254016. PMC10585366, F4

Integrated metabolic networks of significantly altered metabolic pathways of OB+C.s versus OB patients. (A) Metabolic map of OB+C.s versus OB patients. Log2(FC), an estimate of the log2-transformed ratio of the relative content of metabolites in OB+C.s patients to that in OB patients. (B) The 17 key metabolites of OB+C.s versus OB patients in the ESI+ and ESI- ion modes and their association with metabolic pathway diagram of the relationship between them. “Solid line” represents the increase of metabolites; “dotted line” represents the reduction of metabolites; “Red line” represents metabolite pathway.
